Biotinyl-[protein] (cpd18029) in ModelSEED biochemistry

formula C17H27N5O4R2S, charge 0; SMILES *NC(=O)[C@H](CCCCNC(=O)CCCC[C@@H]1SC[C@@H]2NC(=O)N[C@@H]21)NC(*)=O

Synonyms: Biotin protein of malonate decarboxylase

KEGG C18046

Formed in:
- H+ + Carboxybiotinyl-[protein] <=> CO2 + Biotinyl-[protein] (rxn16351, EC 4.3.99.2)
Consumed in:
- Malonyl-acyl-carrierprotein- + Biotinyl-[protein] <=> H+ + Acetyl-ACP + Carboxybiotinyl-[protein] (rxn14098, EC 2.1.3.10)